Combinatorial treatment approach of Nuclear factorKB (NFKB) inhibition and immune checkpoint blockade
NF-κB and Its Role in Checkpoint Control. Annika C. Betzler, et al. Int J Mol Sci. 2020 Jun;21(11):3949. PMC7312739, F2

Combinatorial treatment approach of Nuclear factor-κB (NF-κB) inhibition and immune checkpoint blockade. Co-administration of nuclear factor κB (NF-κB) inhibitors and checkpoint blockade seems to be a promising approach to increase cancer patients’ response rates. NF-κB inhibition to reduce programmed-death ligand 1 (PD-L1) expression on tumor cells in combination with anti-PD-1/PD-L1 antibodies could be especially effective to enhance anti-tumor immunity. Curcumin and celecoxib can reduce PD-L1 levels by blocking IκB kinase (IKK) activity and consequently the NF-κB pathway [,]. Curcumin can also inhibit the fifth element of the COP9 signalosome (CSN5)-associated kinase activity leading to PD-L1 destabilization []. Blocking of oncogenic epidermal growth factor receptor (EGFR) signaling by EGFR-tyrosine kinase inhibitors (EGFR-TKIs) can attenuate NF-κB activity and reduce PD-L1 expression []. Combinatorial treatment of EGFR-TKIs and immune checkpoint blockade might prolong duration of response and prevent resistance [,]. Tumor necrosis factor α (TNFα) inhibition can reduce adverse events and increase efficacy of immune checkpoint blockade []. Arrows indicate paths to NF-κB activation, dotted arrows indicate protein translation and translocation, T-bars indicate inhibition. was created with BioRender.com.

Candidate Homo sapiens genes, from OCR of the figure and alias matching: IFNG, EGFR, MUC1, BCL3
